MNXR196958: reaction in the MetaNetX namespace

Reaction: 3,5,7,9,11,13,15,17,19-nonaoxohenicosanoate + 4 H(+) + O2 + 3 NADPH = CO2 + homo-UWM6 + 3 NADP(+) + 5 H2O
Mass and charge balanced.
Compounds:
- 3,5,7,9,11,13,15,17,19-nonaoxohenicosanoate (MNXM1368576; seedM:cpd31580), C21H23O11, charge -1, SMILES CCC(O)=CC(=O)CC(=O)CC(=O)CC(=O)CC(=O)CC(=O)CC(=O)CC(=O)CC(=O)[O-]
- H(+) (MNXM1; mnx:PROTON), H, charge 1, SMILES [H+]
- O2 (MNXM735438; chebi:15379), O2, charge 0, SMILES O=O
- NADPH (MNXM738702; chebi:57783), C21H26N7O17P3, charge -4, SMILES NC(=O)C1=CN([C@@H]2O[C@H](COP(=O)([O-])OP(=O)([O-])OC[C@H]3O[C@@H](N4C=NC5=C4N=CN=C5N)[C@H](OP(=O)([O-])[O-])[C@@H]3O)[C@@H](O)[C@H]2O)C=CC1
- CO2 (MNXM13; chebi:16526), CO2, charge 0, SMILES O=C=O
- homo-UWM6 (MNXM164832; metacycM:CPD-18166), C20H20O6, charge 0, SMILES CC[C@]1(O)CC(=O)[C@@H]2C3=CC4=CC=CC(O)=C4C(O)=C3C(=O)C[C@]2(O)C1
- NADP(+) (MNXM5; chebi:58349), C21H25N7O17P3, charge -3, SMILES NC(=O)C1=CC=C[N+]([C@@H]2O[C@H](COP(=O)([O-])OP(=O)([O-])OC[C@H]3O[C@@H](N4C=NC5=C4N=CN=C5N)[C@H](OP(=O)([O-])[O-])[C@@H]3O)[C@@H](O)[C@H]2O)=C1
- H2O (WATER; mnx:WATER), H2O, charge 0, SMILES [H]O[H]

The same reaction in each source database:
- ModelSEED rxn43118: 3 NADPH + O2 + 4 H+ + 3,5,7,9,11,13,15,17,19-nonaoxohenicosanoate = 5 H2O + 3 NADP + CO2 + homo-UWM6
